Possible Homo sapiens genes, matched automatically to the figure's text: CCND2, MAF, GSK3B, CDK6, CDK4, CCND1, FGFR3, MYC
Possible Mus musculus genes, matched automatically to the figure's text: Ccnd2, Maf, Gsk3b, Cdk6, Cdk4, Ccnd1, Fgfr3, Myc

Caption: Schematic representation of general metabolic effects of MM-associated oncogenes. (A) Interdependencies and functional associations between MYC, cyclin D1, MMSET, FGFR3, AKT and MAF in the regulation of metabolic features in cancer cells. (B) Schematic depiction of general effect MM-asociated oncogenes on the activity of several metabolic pathways. Glucose metabolism entails glycolysis, pentose phosphate pathway (PPP), serine synthesis pathway (SSP) and hexosamine biosynthesis pathway (HBP). Mitochondrial respiration includes the tricarboxylic acid (TCA) cycle and oxidative phosphorylation (OXPHOS).
Paper: Metabolic Effects of Recurrent Genetic Aberrations in Multiple Myeloma. Timon A. Bloedjes, et al. Cancers (Basel). 2021 Feb;13(3):396. PMC7865460, F3
Pathway figure: General metabolic effects of MM-associated oncogenes
